A compound

## Properties
Formula: C4H8N2O
Exact mass: 100.0637
Mol weight: 100.12

## Classification
Natural toxins > Fungal toxins > Mushroom toxins > Others

This compound is Gyromitrin.
KEGG compound C08305
Also called: Acetaldehyde methylformylhydrazone

## Cross-references
CAS: 16568-02-8
PubChem: 10503
KNApSAcK: C00001412
NIKKAJI: J3.140B
